Functional roles, each with the reactions it catalyses.

3-hydroxyacyl-CoA dehydrogenase (EC 1.1.1.35)
  rxn01451: NAD + (S)-3-Hydroxybutyryl-CoA <=> NADH + H+ + Acetoacetyl-CoA
  rxn01480: NAD + 3-Hydroxyisobutyrate <=> NADH + H+ + 3-Oxo-2-methylpropanoate
  rxn02933: NAD + 2-methyl-3-hydroxy-butyryl-CoA <=> NADH + H+ + 2-Methylacetoacetyl-CoA
  rxn03239: NAD + (S)-3-Hydroxyhexadecanoyl-CoA <=> NADH + H+ + 3-Oxopalmitoyl-CoA
  rxn03242: NAD + (S)-3-Hydroxydodecanoyl-CoA <=> NADH + H+ + 3-Oxododecanoyl-CoA
  rxn03244: NAD + (S)-Hydroxydecanoyl-CoA <=> NADH + H+ + 3-Oxodecanoyl-CoA
  rxn03246: NAD + (S)-Hydroxyoctanoyl-CoA <=> NADH + H+ + 3-Oxooctanoyl-CoA
  rxn03249: NAD + (S)-Hydroxyhexanoyl-CoA <=> NADH + H+ + 3-Oxohexanoyl-CoA
  rxn04750: NAD + (3S)-3-Hydroxyadipyl-CoA <=> NADH + H+ + 3-Oxoadipyl-CoA
  rxn06777: NAD + (S)-3-Hydroxytetradecanoyl-CoA <=> NADH + H+ + 3-Oxotetradecanoyl-CoA
Acetyl-CoA:acetoacetyl-CoA transferase, alpha subunit (EC 2.8.3.8)
  rxn00875: Acetate + Butyryl-CoA <=> Acetyl-CoA + Butyrate
  rxn00990: Acetate + Acetoacetyl-CoA <=> Acetyl-CoA + Acetoacetate
  rxn04713: Succinyl-CoA + Naphthyl-2-methyl-succinic acid <=> Succinate + Naphthyl-2-methyl-succinyl-CoA
Acetyl-CoA:acetoacetyl-CoA transferase, beta subunit (EC 2.8.3.8)
  rxn00875: Acetate + Butyryl-CoA <=> Acetyl-CoA + Butyrate
  rxn00990: Acetate + Acetoacetyl-CoA <=> Acetyl-CoA + Acetoacetate
  rxn04713: Succinyl-CoA + Naphthyl-2-methyl-succinic acid <=> Succinate + Naphthyl-2-methyl-succinyl-CoA
Acetyl-CoA acetyltransferase (EC 2.3.1.9)
  rxn00178: 2 Acetyl-CoA <=> CoA + Acetoacetyl-CoA
  rxn00874: Acetyl-CoA + Butyryl-CoA <=> CoA + 3-Oxohexanoyl-CoA
3-hydroxybutyryl-CoA dehydrogenase (EC 1.1.1.157)
  rxn01452: NADP + (S)-3-Hydroxybutyryl-CoA <=> NADPH + H+ + Acetoacetyl-CoA
Acetoacetyl-CoA reductase (EC 1.1.1.36)
  rxn01453: NADP + (R)-3-Hydroxybutanoyl-CoA <=> NADPH + H+ + Acetoacetyl-CoA
Butyryl-CoA dehydrogenase (EC 1.3.99.2)
  rxn00868: NADH + H+ + Crotonyl-CoA => NAD + Butyryl-CoA
  rxn01923: O2 + 2 Isobutyryl-CoA => 2 H2O + 2 Methacrylyl-CoA
  rxn02268: O2 + 2 2-Methylbutyryl-CoA => 2 H2O + 2 Tiglyl-CoA
Enoyl-CoA hydratase (EC 4.2.1.17)
  rxn02167: (S)-3-Hydroxybutyryl-CoA <=> H2O + Crotonyl-CoA
  rxn02181: 3-Hydroxypropanoyl-CoA <=> H2O + Acrylyl-CoA
  rxn02911: (S)-3-Hydroxydodecanoyl-CoA <=> H2O + (2E)-Dodecenoyl-CoA
  rxn02934: 2-methyl-3-hydroxy-butyryl-CoA <=> H2O + Tiglyl-CoA
  rxn02949: H2O + Methacrylyl-CoA <=> (S)-3-Hydroxyisobutyryl-CoA
  rxn03240: (S)-3-Hydroxyhexadecanoyl-CoA <=> H2O + (2E)-Hexadecenoyl-CoA
  rxn03241: (S)-3-Hydroxytetradecanoyl-CoA <=> H2O + (2E)-Tetradecenoyl-CoA
  rxn03245: (S)-Hydroxydecanoyl-CoA <=> H2O + (2E)-Decenoyl-CoA
  rxn03247: (S)-Hydroxyoctanoyl-CoA <=> H2O + (2E)-Octenoyl-CoA
Acyl-CoA dehydrogenase, short-chain specific (EC 1.3.99.2)
  rxn00868: NADH + H+ + Crotonyl-CoA => NAD + Butyryl-CoA
  rxn02268: O2 + 2 2-Methylbutyryl-CoA => 2 H2O + 2 Tiglyl-CoA
  rxn05732: NADH + H+ + (2E)-Hexadecenoyl-CoA => NAD + Palmitoyl-CoA
  rxn10010: NADH + H+ + (2E)-Hexenoyl-CoA => NAD + Hexanoyl-CoA
  rxn10011: NADH + H+ + (2E)-Octenoyl-CoA => NAD + Octanoyl-CoA
  rxn10012: NADH + H+ + (2E)-Decenoyl-CoA => NAD + Decanoyl-CoA
  rxn10013: NADH + H+ + (2E)-Dodecenoyl-CoA => NAD + Lauroyl-CoA
  rxn10014: NADH + H+ + (2E)-Tetradecenoyl-CoA => NAD + Myristoyl-CoA
phosphotransbutyrylase (EC 2.3.1.19)
  rxn00871: Phosphate + Butyryl-CoA <=> CoA + Butanoylphosphate
Butyrate kinase (EC 2.7.2.7)
  rxn01236: ATP + Butyrate <=> ADP + Butanoylphosphate
3-hydroxybutyryl-CoA epimerase (EC 5.1.2.3)
  rxn02345: (S)-3-Hydroxybutyryl-CoA <=> (R)-3-Hydroxybutanoyl-CoA
3-hydroxybutyryl-CoA dehydratase (EC 4.2.1.55)
  rxn02168: (R)-3-Hydroxybutanoyl-CoA <=> H2O + Crotonyl-CoA

These steps belong to the SEED subsystem Acetyl-CoA fermentation to Butyrate.
Class: Carbohydrates > Fermentation